Organism: Botrytis cinerea (strain B05.10) (Noble rot fungus) (Botryotinia fuckeliana)

Member: Oxidoreductase BOA1, gene BOA1, UniProt B1GVX5, EC 1.3.1.-
  Function: Oxidoreductase; part of the gene cluster A that mediates the biosynthesis of botcinic acid and its botcinin derivatives, acetate-derived polyketides that contribute to virulence when combined with the sesquiterpene botrydial (PubMed:18208491, PubMed:21722295). Botcinic acid and its derivatives have been shown to induce chlorosis and necrosis during host plant infection, but also have antifungal activities (PubMed:18208491, PubMed:21722295). Two polyketide synthases, BOA6 and BOA9, are involved in the biosynthesis of botcinins. BOA6 mediates the formation of the per-methylated tetraketide core by condensation of four units of malonyl-CoA with one unit of acetyl-CoA, which would be methylated in activated methylene groups to yield a bicyclic acid intermediate that could then either be converted to botrylactone derivatives or lose the starter acetate unit through a retro-Claisen type C-C bond cleavage to yield botcinin derivatives (PubMed:23203902). The second polyketide synthase, BOA9, is probably required for the biosynthesis of the tetraketide side chain of botcinins (Probable). The methyltransferase (MT) domain within BOA6 is probably responsible for the incorporation of four methyl groups (Probable). The trans-enoyl reductase BOA5 might take over the enoyl reductase function of BOA6 that misses an ER domain (Probable). The monooxygenases BOA2, BOA3 and BOA4 might be involved in further hydroxylations at C4, C5 and C8, whereas BOA7, close to BOA9, could potentially be involved in the hydroxylation at C4 in the side chain of botcinins (Probable).
  Evidence for the pathway: curator inference (PMID:21722295)
Member: Probable thioesterase BOA10, gene BOA10, UniProt G0LET9, EC 3.1.-.-
  Function: Probable thioesterase; part of the gene cluster B that mediates the biosynthesis of botcinic acid and its botcinin derivatives, acetate-derived polyketides that contribute to virulence when combined with the sesquiterpene botrydial (PubMed:21722295). Botcinic acid and its derivatives have been shown to induce chlorosis and necrosis during host plant infection, but also have antifungal activities (PubMed:21722295). Two polyketide synthases, BOA6 and BOA9, are involved in the biosynthesis of botcinins. BOA6 mediates the formation of the per-methylated tetraketide core by condensation of four units of malonyl-CoA with one unit of acetyl-CoA, which would be methylated in activated methylene groups to yield a bicyclic acid intermediate that could then either be converted to botrylactone derivatives or lose the starter acetate unit through a retro-Claisen type C-C bond cleavage to yield botcinin derivatives (PubMed:23203902). The second polyketide synthase, BOA9, is probably required for the biosynthesis of the tetraketide side chain of botcinins (Probable). The methyltransferase (MT) domain within BOA6 is probably responsible for the incorporation of four methyl groups (Probable). The trans-enoyl reductase BOA5 might take over the enoyl reductase function of BOA6 that misses an ER domain (Probable). The monooxygenases BOA2, BOA3 and BOA4 might be involved in further hydroxylations at C4, C5 and C8, whereas BOA7, close to BOA9, could potentially be involved in the hydroxylation at C4 in the side chain of botcinins (Probable).
  Evidence for the pathway: curator inference (PMID:21722295)
Member: Acyltransferase BOA11, gene BOA11, UniProt A6SSW1, EC 2.3.1.-
  Function: Acyltransferase; part of the gene cluster B that mediates the biosynthesis of botcinic acid and its botcinin derivatives, acetate-derived polyketides that contribute to virulence when combined with the sesquiterpene botrydial (PubMed:21722295). Botcinic acid and its derivatives have been shown to induce chlorosis and necrosis during host plant infection, but also have antifungal activities (PubMed:21722295). Two polyketide synthases, BOA6 and BOA9, are involved in the biosynthesis of botcinins. BOA6 mediates the formation of the per-methylated tetraketide core by condensation of four units of malonyl-CoA with one unit of acetyl-CoA, which would be methylated in activated methylene groups to yield a bicyclic acid intermediate that could then either be converted to botrylactone derivatives or lose the starter acetate unit through a retro-Claisen type C-C bond cleavage to yield botcinin derivatives (PubMed:23203902). The second polyketide synthase, BOA9, is probably required for the biosynthesis of the tetraketide side chain of botcinins (Probable). The methyltransferase (MT) domain within BOA6 is probably responsible for the incorporation of four methyl groups (Probable). The trans-enoyl reductase BOA5 might take over the enoyl reductase function of BOA6 that misses an ER domain (Probable). The monooxygenases BOA2, BOA3 and BOA4 might be involved in further hydroxylations at C4, C5 and C8, whereas BOA7, close to BOA9, could potentially be involved in the hydroxylation at C4 in the side chain of botcinins (Probable).
  Evidence for the pathway: curator inference (PMID:21722295)
Member: Botcinic acid biosynthesis cluster B protein 12, gene BOA12, UniProt G0LET8
  Function: Part of the gene cluster B that mediates the biosynthesis of botcinic acid and its botcinin derivatives, acetate-derived polyketides that contribute to virulence when combined with the sesquiterpene botrydial (PubMed:21722295). Botcinic acid and its derivatives have been shown to induce chlorosis and necrosis during host plant infection, but also have antifungal activities (PubMed:21722295). Two polyketide synthases, BOA6 and BOA9, are involved in the biosynthesis of botcinins. BOA6 mediates the formation of the per-methylated tetraketide core by condensation of four units of malonyl-CoA with one unit of acetyl-CoA, which would be methylated in activated methylene groups to yield a bicyclic acid intermediate that could then either be converted to botrylactone derivatives or lose the starter acetate unit through a retro-Claisen type C-C bond cleavage to yield botcinin derivatives (PubMed:23203902). The second polyketide synthase, BOA9, is probably required for the biosynthesis of the tetraketide side chain of botcinins (Probable). The methyltransferase (MT) domain within BOA6 is probably responsible for the incorporation of four methyl groups (Probable). The trans-enoyl reductase BOA5 might take over the enoyl reductase function of BOA6 that misses an ER domain (Probable). The monooxygenases BOA2, BOA3 and BOA4 might be involved in further hydroxylations at C4, C5 and C8, whereas BOA7, close to BOA9, could potentially be involved in the hydroxylation at C4 in the side chain of botcinins (Probable).
  Evidence for the pathway: curator inference (PMID:21722295)
Member: Botcinic acid biosynthesis cluster B protein 14, gene BOA14, UniProt A6SSW5
  Function: Part of the gene cluster B that mediates the biosynthesis of botcinic acid and its botcinin derivatives, acetate-derived polyketides that contribute to virulence when combined with the sesquiterpene botrydial (PubMed:21722295). Botcinic acid and its derivatives have been shown to induce chlorosis and necrosis during host plant infection, but also have antifungal activities (PubMed:21722295). Two polyketide synthases, BOA6 and BOA9, are involved in the biosynthesis of botcinins. BOA6 mediates the formation of the per-methylated tetraketide core by condensation of four units of malonyl-CoA with one unit of acetyl-CoA, which would be methylated in activated methylene groups to yield a bicyclic acid intermediate that could then either be converted to botrylactone derivatives or lose the starter acetate unit through a retro-Claisen type C-C bond cleavage to yield botcinin derivatives (PubMed:23203902). The second polyketide synthase, BOA9, is probably required for the biosynthesis of the tetraketide side chain of botcinins (Probable). The methyltransferase (MT) domain within BOA6 is probably responsible for the incorporation of four methyl groups (Probable). The trans-enoyl reductase BOA5 might take over the enoyl reductase function of BOA6 that misses an ER domain (Probable). The monooxygenases BOA2, BOA3 and BOA4 might be involved in further hydroxylations at C4, C5 and C8, whereas BOA7, close to BOA9, could potentially be involved in the hydroxylation at C4 in the side chain of botcinins (Probable).
  Evidence for the pathway: curator inference (PMID:21722295)
Member: Botcinic acid biosynthesis cluster B protein 16, gene BOA16, UniProt G0LEU4
  Function: Part of the gene cluster B that mediates the biosynthesis of botcinic acid and its botcinin derivatives, acetate-derived polyketides that contribute to virulence when combined with the sesquiterpene botrydial (PubMed:21722295). Botcinic acid and its derivatives have been shown to induce chlorosis and necrosis during host plant infection, but also have antifungal activities (PubMed:21722295). Two polyketide synthases, BOA6 and BOA9, are involved in the biosynthesis of botcinins. BOA6 mediates the formation of the per-methylated tetraketide core by condensation of four units of malonyl-CoA with one unit of acetyl-CoA, which would be methylated in activated methylene groups to yield a bicyclic acid intermediate that could then either be converted to botrylactone derivatives or lose the starter acetate unit through a retro-Claisen type C-C bond cleavage to yield botcinin derivatives (PubMed:23203902). The second polyketide synthase, BOA9, is probably required for the biosynthesis of the tetraketide side chain of botcinins (Probable). The methyltransferase (MT) domain within BOA6 is probably responsible for the incorporation of four methyl groups (Probable). The trans-enoyl reductase BOA5 might take over the enoyl reductase function of BOA6 that misses an ER domain (Probable). The monooxygenases BOA2, BOA3 and BOA4 might be involved in further hydroxylations at C4, C5 and C8, whereas BOA7, close to BOA9, could potentially be involved in the hydroxylation at C4 in the side chain of botcinins (Probable).
  Evidence for the pathway: curator inference (PMID:21722295)
Member: Oxidoreductase BOA17, gene BOA17, UniProt A6SSW9, EC 1.-.-.-
  Function: Oxidoreductase; part of the gene cluster B that mediates the biosynthesis of botcinic acid and its botcinin derivatives, acetate-derived polyketides that contribute to virulence when combined with the sesquiterpene botrydial (PubMed:21722295). Botcinic acid and its derivatives have been shown to induce chlorosis and necrosis during host plant infection, but also have antifungal activities (PubMed:21722295). Two polyketide synthases, BOA6 and BOA9, are involved in the biosynthesis of botcinins. BOA6 mediates the formation of the per-methylated tetraketide core by condensation of four units of malonyl-CoA with one unit of acetyl-CoA, which would be methylated in activated methylene groups to yield a bicyclic acid intermediate that could then either be converted to botrylactone derivatives or lose the starter acetate unit through a retro-Claisen type C-C bond cleavage to yield botcinin derivatives (PubMed:23203902). The second polyketide synthase, BOA9, is probably required for the biosynthesis of the tetraketide side chain of botcinins (Probable). The methyltransferase (MT) domain within BOA6 is probably responsible for the incorporation of four methyl groups (Probable). The trans-enoyl reductase BOA5 might take over the enoyl reductase function of BOA6 that misses an ER domain (Probable). The monooxygenases BOA2, BOA3 and BOA4 might be involved in further hydroxylations at C4, C5 and C8, whereas BOA7, close to BOA9, could potentially be involved in the hydroxylation at C4 in the side chain of botcinins (Probable).
  Evidence for the pathway: curator inference (PMID:21722295)
Member: FAD-binding monooxygenase BOA2, gene BOA2, UniProt B1GVX4, EC 1.14.13.-
  Cofactors: FAD
  Function: FAD-binding monooxygenase; part of the gene cluster A that mediates the biosynthesis of botcinic acid and its botcinin derivatives, acetate-derived polyketides that contribute to virulence when combined with the sesquiterpene botrydial (PubMed:18208491, PubMed:21722295). Botcinic acid and its derivatives have been shown to induce chlorosis and necrosis during host plant infection, but also have antifungal activities (PubMed:18208491, PubMed:21722295). Two polyketide synthases, BOA6 and BOA9, are involved in the biosynthesis of botcinins. BOA6 mediates the formation of the per-methylated tetraketide core by condensation of four units of malonyl-CoA with one unit of acetyl-CoA, which would be methylated in activated methylene groups to yield a bicyclic acid intermediate that could then either be converted to botrylactone derivatives or lose the starter acetate unit through a retro-Claisen type C-C bond cleavage to yield botcinin derivatives (PubMed:23203902). The second polyketide synthase, BOA9, is probably required for the biosynthesis of the tetraketide side chain of botcinins (Probable). The methyltransferase (MT) domain within BOA6 is probably responsible for the incorporation of four methyl groups (Probable). The trans-enoyl reductase BOA5 might take over the enoyl reductase function of BOA6 that misses an ER domain (Probable). The monooxygenases BOA2, BOA3 and BOA4 might be involved in further hydroxylations at C4, C5 and C8, whereas BOA7, close to BOA9, could potentially be involved in the hydroxylation at C4 in the side chain of botcinins (Probable).
  Evidence for the pathway: curator inference (PMID:21722295, PMID:23203902)
Member: Cytochrome P450 monooxygenase BOA3, gene BOA3, UniProt B1GVX3, EC 1.-.-.-
  Cofactors: heme
  Location: Membrane; Single-pass membrane protein
  Function: Cytochrome P450 monooxygenase; part of the gene cluster A that mediates the biosynthesis of botcinic acid and its botcinin derivatives, acetate-derived polyketides that contribute to virulence when combined with the sesquiterpene botrydial (PubMed:18208491, PubMed:21722295). Botcinic acid and its derivatives have been shown to induce chlorosis and necrosis during host plant infection, but also have antifungal activities (PubMed:18208491, PubMed:21722295). Two polyketide synthases, BOA6 and BOA9, are involved in the biosynthesis of botcinins. BOA6 mediates the formation of the per-methylated tetraketide core by condensation of four units of malonyl-CoA with one unit of acetyl-CoA, which would be methylated in activated methylene groups to yield a bicyclic acid intermediate that could then either be converted to botrylactone derivatives or lose the starter acetate unit through a retro-Claisen type C-C bond cleavage to yield botcinin derivatives (PubMed:23203902). The second polyketide synthase, BOA9, is probably required for the biosynthesis of the tetraketide side chain of botcinins (Probable). The methyltransferase (MT) domain within BOA6 is probably responsible for the incorporation of four methyl groups (Probable). The trans-enoyl reductase BOA5 might take over the enoyl reductase function of BOA6 that misses an ER domain (Probable). The monooxygenases BOA2, BOA3 and BOA4 might be involved in further hydroxylations at C4, C5 and C8, whereas BOA7, close to BOA9, could potentially be involved in the hydroxylation at C4 in the side chain of botcinins (Probable).
  Evidence for the pathway: curator inference (PMID:21722295, PMID:23203902)
Member: Cytochrome P450 monooxygenase BOA4, gene BOA4, UniProt B1GVX2, EC 1.-.-.-
  Cofactors: heme
  Location: Membrane; Single-pass membrane protein
  Function: Cytochrome P450 monooxygenase; part of the gene cluster A that mediates the biosynthesis of botcinic acid and its botcinin derivatives, acetate-derived polyketides that contribute to virulence when combined with the sesquiterpene botrydial (PubMed:18208491, PubMed:21722295). Botcinic acid and its derivatives have been shown to induce chlorosis and necrosis during host plant infection, but also have antifungal activities (PubMed:18208491, PubMed:21722295). Two polyketide synthases, BOA6 and BOA9, are involved in the biosynthesis of botcinins. BOA6 mediates the formation of the per-methylated tetraketide core by condensation of four units of malonyl-CoA with one unit of acetyl-CoA, which would be methylated in activated methylene groups to yield a bicyclic acid intermediate that could then either be converted to botrylactone derivatives or lose the starter acetate unit through a retro-Claisen type C-C bond cleavage to yield botcinin derivatives (PubMed:23203902). The second polyketide synthase, BOA9, is probably required for the biosynthesis of the tetraketide side chain of botcinins (Probable). The methyltransferase (MT) domain within BOA6 is probably responsible for the incorporation of four methyl groups (Probable). The trans-enoyl reductase BOA5 might take over the enoyl reductase function of BOA6 that misses an ER domain (Probable). The monooxygenases BOA2, BOA3 and BOA4 might be involved in further hydroxylations at C4, C5 and C8, whereas BOA7, close to BOA9, could potentially be involved in the hydroxylation at C4 in the side chain of botcinins (Probable).
  Evidence for the pathway: curator inference (PMID:21722295, PMID:23203902)
Member: Trans-enoyl reductase BOA5, gene BOA5, UniProt B1GVX6, EC 1.-.-.-
  Function: Trans-enoyl reductase; part of the gene cluster A that mediates the biosynthesis of botcinic acid and its botcinin derivatives, acetate-derived polyketides that contribute to virulence when combined with the sesquiterpene botrydial (PubMed:18208491, PubMed:21722295). Botcinic acid and its derivatives have been shown to induce chlorosis and necrosis during host plant infection, but also have antifungal activities (PubMed:18208491, PubMed:21722295). Two polyketide synthases, BOA6 and BOA9, are involved in the biosynthesis of botcinins. BOA6 mediates the formation of the per-methylated tetraketide core by condensation of four units of malonyl-CoA with one unit of acetyl-CoA, which would be methylated in activated methylene groups to yield a bicyclic acid intermediate that could then either be converted to botrylactone derivatives or lose the starter acetate unit through a retro-Claisen type C-C bond cleavage to yield botcinin derivatives (PubMed:23203902). The second polyketide synthase, BOA9, is probably required for the biosynthesis of the tetraketide side chain of botcinins (Probable). The methyltransferase (MT) domain within BOA6 is probably responsible for the incorporation of four methyl groups (Probable). The trans-enoyl reductase BOA5 might take over the enoyl reductase function of BOA6 that misses an ER domain (Probable). The monooxygenases BOA2, BOA3 and BOA4 might be involved in further hydroxylations at C4, C5 and C8, whereas BOA7, close to BOA9, could potentially be involved in the hydroxylation at C4 in the side chain of botcinins (Probable).
  Evidence for the pathway: curator inference (PMID:21722295)
Member: Reducing polyketide synthase BOA6, gene BOA6, UniProt B1GVX7, EC 2.3.1.-
  Function: Reducing polyketide synthase; part of the gene cluster A that mediates the biosynthesis of botcinic acid and its botcinin derivatives, acetate-derived polyketides that contribute to virulence when combined with the sesquiterpene botrydial (PubMed:18208491, PubMed:21722295). Botcinic acid and its derivatives have been shown to induce chlorosis and necrosis during host plant infection, but also have antifungal activities (PubMed:18208491, PubMed:21722295). Two polyketide synthases, BOA6 and BOA9, are involved in the biosynthesis of botcinins. BOA6 mediates the formation of the per-methylated tetraketide core by condensation of four units of malonyl-CoA with one unit of acetyl-CoA, which would be methylated in activated methylene groups to yield a bicyclic acid intermediate that could then either be converted to botrylactone derivatives or lose the starter acetate unit through a retro-Claisen type C-C bond cleavage to yield botcinin derivatives (PubMed:23203902). The second polyketide synthase, BOA9, is probably required for the biosynthesis of the tetraketide side chain of botcinins (Probable). The methyltransferase (MT) domain within BOA6 is probably responsible for the incorporation of four methyl groups (Probable). The trans-enoyl reductase BOA5 might take over the enoyl reductase function of BOA6 that misses an ER domain (Probable). The monooxygenases BOA2, BOA3 and BOA4 might be involved in further hydroxylations at C4, C5 and C8, whereas BOA7, close to BOA9, could potentially be involved in the hydroxylation at C4 in the side chain of botcinins (Probable).
  Evidence for the pathway: experimental (PMID:21722295, PMID:23203902)
Member: Cytochrome P450 monooxygenase BOA7, gene BOA7, UniProt G0LET5, EC 1.-.-.-
  Cofactors: heme
  Location: Membrane; Single-pass membrane protein
  Function: Cytochrome P450 monooxygenase; part of the gene cluster B that mediates the biosynthesis of botcinic acid and its botcinin derivatives, acetate-derived polyketides that contribute to virulence when combined with the sesquiterpene botrydial (PubMed:21722295). Botcinic acid and its derivatives have been shown to induce chlorosis and necrosis during host plant infection, but also have antifungal activities (PubMed:21722295). Two polyketide synthases, BOA6 and BOA9, are involved in the biosynthesis of botcinins. BOA6 mediates the formation of the per-methylated tetraketide core by condensation of four units of malonyl-CoA with one unit of acetyl-CoA, which would be methylated in activated methylene groups to yield a bicyclic acid intermediate that could then either be converted to botrylactone derivatives or lose the starter acetate unit through a retro-Claisen type C-C bond cleavage to yield botcinin derivatives (PubMed:23203902). The second polyketide synthase, BOA9, is probably required for the biosynthesis of the tetraketide side chain of botcinins (Probable). The methyltransferase (MT) domain within BOA6 is probably responsible for the incorporation of four methyl groups (Probable). The trans-enoyl reductase BOA5 might take over the enoyl reductase function of BOA6 that misses an ER domain (Probable). The monooxygenases BOA2, BOA3 and BOA4 might be involved in further hydroxylations at C4, C5 and C8, whereas BOA7, close to BOA9, could potentially be involved in the hydroxylation at C4 in the side chain of botcinins (Probable).
  Evidence for the pathway: curator inference (PMID:21722295, PMID:23203902)
Member: FAD-dependent monooxygenase BOA8, gene BOA8, UniProt G0LET6, EC 1.-.-.-
  Cofactors: FAD
  Location: Membrane; Multi-pass membrane protein
  Function: FAD-dependent monooxygenase; part of the gene cluster B that mediates the biosynthesis of botcinic acid and its botcinin derivatives, acetate-derived polyketides that contribute to virulence when combined with the sesquiterpene botrydial (PubMed:21722295). Botcinic acid and its derivatives have been shown to induce chlorosis and necrosis during host plant infection, but also have antifungal activities (PubMed:21722295). Two polyketide synthases, BOA6 and BOA9, are involved in the biosynthesis of botcinins. BOA6 mediates the formation of the per-methylated tetraketide core by condensation of four units of malonyl-CoA with one unit of acetyl-CoA, which would be methylated in activated methylene groups to yield a bicyclic acid intermediate that could then either be converted to botrylactone derivatives or lose the starter acetate unit through a retro-Claisen type C-C bond cleavage to yield botcinin derivatives (PubMed:23203902). The second polyketide synthase, BOA9, is probably required for the biosynthesis of the tetraketide side chain of botcinins (Probable). The methyltransferase (MT) domain within BOA6 is probably responsible for the incorporation of four methyl groups (Probable). The trans-enoyl reductase BOA5 might take over the enoyl reductase function of BOA6 that misses an ER domain (Probable). The monooxygenases BOA2, BOA3 and BOA4 might be involved in further hydroxylations at C4, C5 and C8, whereas BOA7, close to BOA9, could potentially be involved in the hydroxylation at C4 in the side chain of botcinins (Probable).
  Evidence for the pathway: curator inference (PMID:21722295)
Member: Reducing polyketide synthase BOA9, gene BOA9, UniProt G0LET7, EC 2.3.1.-
  Function: Reducing polyketide synthase; part of the gene cluster B that mediates the biosynthesis of botcinic acid and its botcinin derivatives, acetate-derived polyketides that contribute to virulence when combined with the sesquiterpene botrydial (PubMed:21722295). Botcinic acid and its derivatives have been shown to induce chlorosis and necrosis during host plant infection, but also have antifungal activities (PubMed:21722295). Two polyketide synthases, BOA6 and BOA9, are involved in the biosynthesis of botcinins. BOA6 mediates the formation of the per-methylated tetraketide core by condensation of four units of malonyl-CoA with one unit of acetyl-CoA, which would be methylated in activated methylene groups to yield a bicyclic acid intermediate that could then either be converted to botrylactone derivatives or lose the starter acetate unit through a retro-Claisen type C-C bond cleavage to yield botcinin derivatives (PubMed:23203902). The second polyketide synthase, BOA9, is probably required for the biosynthesis of the tetraketide side chain of botcinins (Probable). The methyltransferase (MT) domain within BOA6 is probably responsible for the incorporation of four methyl groups (Probable). The trans-enoyl reductase BOA5 might take over the enoyl reductase function of BOA6 that misses an ER domain (Probable). The monooxygenases BOA2, BOA3 and BOA4 might be involved in further hydroxylations at C4, C5 and C8, whereas BOA7, close to BOA9, could potentially be involved in the hydroxylation at C4 in the side chain of botcinins (Probable).
  Evidence for the pathway: experimental (PMID:21722295, PMID:23203902)

Pathway: Polyketide biosynthesis in Botrytis cinerea (strain B05.10) (Noble rot fungus) (Botryotinia fuckeliana).
